SP2509
Homo sapiens, Comparative Toxicogenomics Database, MeSH C000594309

SP2509 results in decreased expression of mRNA:
- BUB1B, CCNA2, CENPF, STIL, TPX2, ZWILCH (PMID 29581250)

SP2509 results in increased activity of protein:
- CASP3 (PMID 29581250)

SP2509 results in decreased expression of protein:
- KDM1A (PMID 29581250)

Interactions in context:
- SP2509 inhibits the reaction [KDM1A protein binds to CENPF promoter] (PMID 29581250)
- SP2509 inhibits the reaction [KDM1A protein binds to CENPK promoter] (PMID 29581250)
- benzyloxycarbonylleucyl-leucyl-leucine aldehyde inhibits the reaction [SP2509 results in decreased stability of KDM1A protein] (PMID 29581250)
- SP2509 binds to and results in decreased stability of KDM1A protein (PMID 29581250)
- SP2509 inhibits the reaction [KDM1A protein binds to ZNF217 protein] (PMID 29581250)

Effects on cell and tissue processes:
- KDM1A protein promotes the reaction [SP2509 results in increased negative regulation of cell population proliferation], in Prostate, Cell Line, Tumor (PMID 29581250)
- SP2509 results in increased negative regulation of cell population proliferation, in Prostate, Cell Line, Tumor (PMID 29581250)
- ZNF217 protein promotes the reaction [SP2509 results in increased negative regulation of cell population proliferation], in Prostate, Cell Line, Tumor (PMID 29581250)
- SP2509 results in increased positive regulation of apoptotic process, in Prostate, Cell Line, Tumor (PMID 29581250)
